Pard3: innate immunity interactions
Curated in InnateDB. Organism: Mus musculus.

Complex of 5 interactors (physical association). anti bait coimmunoprecipitation, epithelial cell, PMID 12725730
PRKCZ interacts with Pard3 (physical association). pull down, PMID 10934475
Phosphorylation of Pard3 by PRKCZ (phosphorylation reaction; PRKCZ as enzyme, Pard3 as enzyme target). protein kinase assay, PMID 10934475
Prkci interacts with Pard3 (physical association). anti bait coimmunoprecipitation, PMID 9763423